Organism: Homo sapiens

Regulation collected from pathway and interaction resources:
- Signalling regulators without a cited paper, each activates [this gene product]: CSNK2A1, PLK1 [Wang]
- Binding partners, no direction known: MDFI [HuRI, IntAct; PMID 25416956, 31515488, 32296183]

Intercellular roles and location: intracellular

Target: ZNF223
Identifier: Q9UK11
Protein name: Zinc finger protein 223